Regulon: PdxW regulon
Species: Pseudoalteromonas tunicata D2
Database: RegPrecise 3
Biological process: Pyridoxine/pyridoxal homeostasis
Effector: Pyridoxal-5-phosphate
Regulator family: GntR/MocR
Regulator locus tag: PTD2_06334
Regulog: PdxW - Alteromonadales
Regulator type: Transcription factor
Size: 2 genes in 1 operons
Method: comparative genomics reconstruction; positions are relative to the first gene's start codon

Regulated operons:
Operon PF00583-pdxO2
  Site: TTTGGTCTA-(14)-ACTGGTTGT-(6)-TATACCAGA at -89 (score 12.8)
  PF00583 (PTD2_06329): GCN5-related N-acetyltransferase domain
  pdxO2 (PTD2_06324): Pyridoxamine 5'-phosphate oxidase-related, FMN-binding
